MAPK1: innate immunity interactions
Curated in InnateDB. Organism: Homo sapiens.

- MAPK1 physically associates with IL4 promoter (physical association; IL4 DNA). chromatin immunoprecipitation assay, CD4-positive, alpha-beta T cell, umbilical cord, PMID 21989417